MARCKS in Metastasis and Treatment Resistance of Solid Tumors
The Role of MARCKS in Metastasis and Treatment Resistance of Solid Tumors. Chun-Lung Chiu, et al. Cancers (Basel). 2022 Oct;14(19):4925. PMC9563266, F2

MARCKS participates in mediating target signaling pathways to drive malignant phenotypes that lead to cancer metastasis (through actin rearrangement, MMP9, ErbB2, NF-κB, and AKT pathways), cancer stemness (through the NF-κB pathway), and therapeutic resistance (through AKT, ABCB1, and stemness genes—SOX2, OCT4, and CD133).

Automatic matches of the figure's words to Homo sapiens gene names (unchecked): MARCKS, MMP9, RHOA, ERBB2, PTEN, SOX2, ABCB1
